Reaction: D-galactose (MNXM1108176) + N-hexadecanoylsphinganine (MNXM46082) = beta-D-glucosyl-(1<->1')-N-hexadecanoylsphinganine (MNXM55030) + H2O (WATER)
Mass and charge balanced.
Compounds:
- D-galactose (MNXM1108176; chebi:4139), C6H12O6, charge 0, SMILES OC[C@H]1OC(O)[C@H](O)[C@@H](O)[C@H]1O
- N-hexadecanoylsphinganine (MNXM46082; chebi:67042), C34H69NO3, charge 0, SMILES CCCCCCCCCCCCCCCC(=O)N[C@@H](CO)[C@H](O)CCCCCCCCCCCCCCC
- beta-D-glucosyl-(1<->1')-N-hexadecanoylsphinganine (MNXM55030; chebi:84782), C40H79NO8, charge 0, SMILES CCCCCCCCCCCCCCCC(=O)N[C@@H](CO[C@@H]1O[C@H](CO)[C@@H](O)[C@H](O)[C@H]1O)[C@H](O)CCCCCCCCCCCCCCC
- H2O (WATER; mnx:WATER), H2O, charge 0, SMILES [H]O[H]

The same reaction in each source database:
- MetaCyc: beta-D-glucosyl-(11')-N-hexadecanoylsphinganine + H2O => N-(hexadecanoyl)-sphinganine + D-galactopyranose

Names: glucosylceramidase; glycosylceramidase
EC numbers: 3.2.1.45 (glucosylceramidase); 3.2.1.62 (glycosylceramidase)
Source identifiers: MetaCyc RXN-22897
MetaNetX MNXR199628
